Enzyme: PR:Q13315
Species: Homo sapiens
Database: iPTMnet

Substrates (phosphorylation sites) (1):
- TP53 (tumor protein p53): S15 (PRO); PMID 22099307
